Regulation diagram
Glioma cell fate decisions mediated by Dll1-Jag1-Fringe in Notch1 signaling pathway. Xiaofei Shi, et al. BMC Syst Biol. 2017;11(Suppl 4):84. PMC5615248, F2

Regulation diagram. Notch1 could interact by cis and trans with Jag1 and Dll1 ligands, and in which one of the Fringe-related proteins, Lunatic Fringe (LFng), could modulate these interactions. LFng modification of Notch1 enhances trans activation from Dll1 and weakens trans-activation from Jag1 (left). LFng modification of Notch1 enhances cis-interactions with Dll1 and weakens cis-interactions with Jag1 (right). Interactions are indicated by + and − for positive and negative regulation, respectively

Automatic matches of the figure's words to Homo sapiens gene names (unchecked): JAG1, NOTCH1, LFNG
Automatic matches of the figure's words to Mus musculus gene names (unchecked): Jag1, Notch1, Lfng
